TKFC
Type: protein
Organism: Homo sapiens
Identifier: Q3LXA3
Protein name: Triokinase/FMN cyclase

Targets:
TKFC down-regulates the quantity of D-glyceraldehyde (small molecule) by chemical modification. PMID 24569995
TKFC down-regulates the quantity of D-glyceraldehyde 3-phosphate(2-) (small molecule) by chemical modification. PMID 24569995